Pathway figure: Anandamide synthesis pathway
Paper: Fatty Acid Modulation of the Endocannabinoid System and the Effect on Food Intake and Metabolism. Shaan S. Naughton, et al. Int J Endocrinol. 2013;2013:361895. PMC3677644, F1

Caption: Anandamide synthesis pathway. Pathways involved in the synthesis of anandamide from dietary linoleic acid and arachidonic acid, via the addition of either phosphatidyl ethanolamide or ethanolamide, the latter also resulting in phosphatidic acid production. Adapted from the works of Salem et al. [], Sugiura [], Cravatt et al. [], Cadas et al. [], and Okamoto et al. [].
